MNXR169959: reaction in the MetaNetX namespace

Reaction: UDP (MNXM1102128) + H(+) (MNXM1) + hyocholate 6-O-(beta-D-glucuronate) (MNXM745101) = UDP-alpha-D-glucuronate (MNXM1104890) + hyocholate (MNXM738311)
Mass and charge balanced.
Compounds:
- UDP (MNXM1102128; chebi:58223), C9H11N2O12P2, charge -3, SMILES O=C1C=CN([C@@H]2O[C@H](COP(=O)([O-])OP(=O)([O-])[O-])[C@@H](O)[C@H]2O)C(=O)N1
- H(+) (MNXM1; mnx:PROTON), H, charge 1, SMILES [H+]
- hyocholate 6-O-(beta-D-glucuronate) (MNXM745101; chebi:136906), C30H46O11, charge -2, SMILES C[C@H](CCC(=O)[O-])[C@H]1CC[C@H]2[C@@H]3[C@H](O)[C@H](O[C@@H]4O[C@H](C(=O)[O-])[C@@H](O)[C@H](O)[C@H]4O)[C@@H]4C[C@H](O)CC[C@]4(C)[C@H]3CC[C@]12C
- UDP-alpha-D-glucuronate (MNXM1104890; chebi:58052), C15H19N2O18P2, charge -3, SMILES O=C1C=CN([C@@H]2O[C@H](COP(=O)([O-])OP(=O)([O-])O[C@H]3O[C@H](C(=O)[O-])[C@@H](O)[C@H](O)[C@H]3O)[C@@H](O)[C@H]2O)C(=O)N1
- hyocholate (MNXM738311; chebi:133661), C24H39O5, charge -1, SMILES C[C@H](CCC(=O)[O-])[C@H]1CC[C@H]2[C@@H]3[C@H](O)[C@H](O)[C@@H]4C[C@H](O)CC[C@]4(C)[C@H]3CC[C@]12C

The same reaction in each source database:
- Rhea 52968: hyocholate + UDP-alpha-D-glucuronate = hyocholate 6-O-(beta-D-glucuronate) + UDP + H(+)
